Nitrogen metabolism in Pseudomonas aeruginosa PAO1
Subsystem of Published model iMO1056, a genome-scale metabolic model of Pseudomonas aeruginosa PAO1. It holds 4 reactions and 6 genes.
The model file names no subsystems; reactions are grouped by the subsystem or pathway that their identifiers have in BiGG, VMH, KEGG or MetaCyc, so a group may be only a fragment of its pathway.

reaction | equation | compartment | EC | gene rule | PMID
ALLTN: allantoinase | Allantoin + H2O → Allantoate + H+ | cytosol | 3.5.2.5 | - | -
CYNTAH: Cyanate aminohydrolase | Cyanate + 3 H+ + Bicarbonate → 2 CO2 + Ammonium | cytosol | 4.2.1.104 | cynS | -
NIR: nitrite reductase (NO forming) | Ferrocytochrome c + 2 H+ + Nitrite → Ferricytochrome c + H2O + Nitric oxide | cytosol | - | nirF and nirJ and nirL and nirS | -
UGLYCH: Ureidoglycolate hydrolase | H2O + 2 H+ + (-)-Ureidoglycolate → CO2 + Glyoxylate + 2 Ammonium | cytosol | 3.5.1.116, 3.5.3.19 | PA1514 | -

Genes: cynS, nirF, nirJ, nirL, nirS, PA1514